Anti‐TNF‐A‐induced liver injury
Biologic and Checkpoint Inhibitor‐Induced Liver Injury: A Systematic Literature Review. Parth Shah, et al. Hepatol Commun. 2020 Feb;4(2):172-184. PMC6996412, F2

Mechanism of anti‐TNF‐α‐induced liver injury. Inhibition of the TNF‐α pathway disrupts the balance between an inflammatory and anti‐inflammatory response through receptors on T cells. Depending on host characteristics, this imbalance may either lead to liver injury or liver regeneration.
